Receptor: SORL1
Organism: Homo sapiens
Protein name: Sortilin-related receptor

Ligands in cell-cell communication lists:
APOE (Apolipoprotein E): listed by Baccin 2019 (via LIANA), CellTalkDB, Cellinker (via LIANA), ConnectomeDB2025, EMBRACE (via LIANA), HPMR (via LIANA), LIANA consensus, LRdb, NicheNet v1, NicheNet v2, OmniPath ligrecextra, Ramilowski 2015, Raredon 2019, connectomeDB2020, iTALK; secreted ligand; literature supported; stimulation; APOE; PMID 11294867, 17326667, 11557679
LRPAP1 (Alpha-2-macroglobulin receptor-associated protein): listed by CellTalkDB, Cellinker (via LIANA), EMBRACE (via LIANA), ICELLNET v2, LIANA consensus, LRdb, NicheNet v1, OmniPath ligrecextra, Ramilowski 2015, connectomeDB2020, iTALK; plasma membrane ligand; literature supported; predicted; PMID 8940146, 11557679, 11294867, 17326667, 26858303, 33961781
APP (Amyloid-beta precursor protein): listed by CellChatDB v2, CellPhoneDB v5, CellTalkDB, NicheNet v1, NicheNet v2; APP signalling; cell-cell contact; Signaling by Amyloid-beta precursor protein; ligand-receptor; predicted; PMID 24523320, 24833601
CCN6 (Cellular communication network factor 6): listed by CellPhoneDB (via LIANA), CellTalkDB, LIANA consensus, NicheNet v2; PMID 32103204
CLCF1 (Cardiotrophin-like cytokine factor 1): listed by Cellinker (via LIANA), ConnectomeDB2025, LIANA consensus, NicheNet v2; PMID 26858303
MDK (Midkine): listed by CellPhoneDB (via LIANA), CellTalkDB, LIANA consensus; PMID 32103204
CRLF1 (Cytokine receptor-like factor 1): listed by Cellinker (via LIANA), NicheNet v2
RSPO1 (R-spondin-1): listed by NicheNet v1; predicted
WISP3: listed by NicheNet v1; predicted